L-cysteine degradation III

Source: MetaCyc pathway diagram

Processes:
1. cys + 2-oxoglutarate <=> 3-mercaptopyruvate + glu
   catalysed by: aspartate transaminase [multifunctional] (inhibited by asp); AspC; aspartate aminotransferase 1
2. a reduced thioredoxin + 3-mercaptopyruvate => an oxidized thioredoxin + pyruvate + hydrogen sulfide
   catalysed by: MST [mitochondrial matrix]; MstA; 3-mercaptopyruvate sulfurtransferase

Identifier: PWY-5329
